EC 2.1.1.189: 23S rRNA (uracil747-C5)-methyltransferase (BRENDA)
Reaction: S-adenosyl-L-methionine + uracil747 in 23S rRNA = S-adenosyl-L-homocysteine + 5-methyluracil747 in 23S rRNA
Class: Transferases > Transferring one-carbon groups > Methyltransferases
Synonyms: m5U methyltransferase, PAB0760, RlmC, RlmCD, RNA uridine methyltransferase B, RumB, SP 1029, YbjF, YefA

Protein:
- Pyrococcus abyssi, Streptococcus pneumoniae, Streptococcus pneumoniae S1 [Auxilien 2011, Shoji 2015]
- gene rlmC; Escherichia coli [Auxilien 2011]
- rlmC (P75817); Escherichia coli [Madsen 2003]
- rlmCD (O31503) (YefA; gene yefA); Bacillus subtilis, Bacillus subtilis 168 [Desmolaize 2011]
- SP_1029 (Q97R12) (introduces C5 methylation at both U747 and U1939 of the 23S ribosomal RNA, i. e. catalyzes both the reactions of EC 2.1.1.189 and EC 2.1.1.190; serotype 4); Streptococcus pneumoniae, Streptococcus pneumoniae ATCC BAA-334 [Jiang 2017, Jiang 2018]

Natural substrates and products:
- enzyme introduces C5 methylation at both U747 and U1939 of the 23S ribosomal RNA, i. e. catalyzes both the reactions of EC 2.18189 and 2.11.190; Streptococcus pneumoniae, Streptococcus pneumoniae ATCC BAA-334 [Jiang 2018]
- methylation of U747 and U1939 in Bacillus subtilis rRNA is catalysed by a single enzyme, YefA, MALDI mass spectrometry product identification. YefA is not involved in tRNA methylation, or in 23S rRNA m554 methylation; Bacillus subtilis, Bacillus subtilis 168 [Desmolaize 2011]
- the enzyme also methylates uracil1939 in 23S rRNA; Streptococcus pneumoniae, Streptococcus pneumoniae S1 [Shoji 2015]
- S-adenosyl-L-methionine + uracil747 in 23S rRNA -> S-adenosyl-L-homocysteine + 5-methyluracil747 in 23S rRNA; Bacillus subtilis, Bacillus subtilis 168, Escherichia coli, Pyrococcus abyssi, Streptococcus pneumoniae, Streptococcus pneumoniae S1 [Desmolaize 2011, Auxilien 2011, Shoji 2015]

Substrates and products:
- enzyme introduces C5 methylation at both U747 and U1939 of the 23S ribosomal RNA, i. e. catalyzes both the reactions of EC 2.1.1.189 and 2.1.1.190; Streptococcus pneumoniae, Streptococcus pneumoniae ATCC BAA-334 [Jiang 2018]
- replacement of U747 in substrate 5'-740GGCACGUUGAAAAGUGCC757-3' by A, C, or G completely abolishes methylation; Streptococcus pneumoniae, Streptococcus pneumoniae ATCC BAA-334 [Jiang 2017]
- substrate specificity, overview; Pyrococcus abyssi [Auxilien 2011]
- S-adenosyl-L-methionine + 5'-740GGCACGUUGAAAAGUGCC757-3' -> S-adenosyl-L-homocysteine + 5'-740GGCACGUm5UGAAAAGUGCC757-3' (18-mer RNA analogue of the 23S rRNA helix 35); Streptococcus pneumoniae, Streptococcus pneumoniae ATCC BAA-334 [Jiang 2017]
- S-adenosyl-L-methionine + uracil747 in 23S rRNA -> S-adenosyl-L-homocysteine + 5-methyluracil747 in 23S rRNA (PAB0760 is a m5U methyltransferase and recognizes a specific uridine within the loop of 23S rRNA hairpin 35 in a highly specific manner; product: product identification by reverse transcriptase primer extension and MALDI mass spectrometry); Pyrococcus abyssi [Auxilien 2011]
- S-adenosyl-L-methionine + uracil747 in 23S rRNA -> S-adenosyl-L-homocysteine + 5-methyluracil747 in 23S rRNA (RlmC recognizes a specific uridine within the loop of 23S rRNA hairpin 35); Escherichia coli [Auxilien 2011]
- S-adenosyl-L-methionine + uracil747 in 23S rRNA -> S-adenosyl-L-homocysteine + 5-methyluracil747 in 23S rRNA (it is not possible to generate a recombinant version of YbjF that retains in vitro activity, so the function of this enzyme is defined in vivo by engineering a ybjF knockout strain); Escherichia coli [Madsen 2003]

Cofactors:
- S-adenosyl-L-methionine; Bacillus subtilis, Pyrococcus abyssi [Desmolaize 2011, Auxilien 2011]

Function:
- evolution (PAB0760 originates as RlmD-type m5U methyltransferase and undergoes changes in target specificity after its acquisition by a Thermococcales ancestor from a bacterial source. PAB0760 possesses bacterial RlmC-like activity and specifically methylates the nucleotide equivalent to U747 in Pyrococcus abyssi 23S rRNA, but with a sequence most closely related to the bacterial RlmD, the archetypical enzyme that is specific for m5U1939 in 23S rRNA); Pyrococcus abyssi [Auxilien 2011]
- evolution (YefA is a COG2265 member. During evolution, COG2265 enzymes have undergone a series of changes in target specificity and YefA is closer to an archetypical m5U methyltransferase. A functional shift has occurred during the evolution of the Bacillus subtilis YefA and YfjO methyltransferases.To reflect its dual specificity, YefA is renamed RlmCD); Bacillus subtilis [Desmolaize 2011]
- malfunction (comparison of the methylation patterns in 23S rRNAs from YbjF+ and YbjF- strains shows that the latter differs only in the lack of the 5-methyluracil747 modification); Escherichia coli [Madsen 2003]
- malfunction (enzyme inactivation reduces N1-methylated level of G748 by RlmAII in vivo, leading to telithromycin resistance when the nucleotide A2058, located in domain V of 23S rRNA, is dimethylated by the dimethyltransferase Erm(B)); Streptococcus pneumoniae [Shoji 2015]
- metabolism (methylation of uridine747 by the enzyme enhances adjacent guanine748 methylation by RlmAII leading to telithromycin-susceptibility); Streptococcus pneumoniae [Shoji 2015]

Variants:
- both full-length RlmCD and its shorter construct RlmCDs (residue 1-454) exhibit strong U74 methyltransferase activity when compared with the glutamine mutant of E443; Streptococcus pneumoniae [Jiang 2017]
- D381A (2% residual activity towards U747 RNA substrate, 40% residual activity towards U1939 RNA substrate, reaction of EC 2.11.190); Streptococcus pneumoniae [Jiang 2018]
- F145A (5% residual activity towards U747 RNA substrate, 120% activity towards U1939 RNA substrate, reaction of EC 2.11.190); Streptococcus pneumoniae [Jiang 2018]
- H151A (5% residual activity towards U747 RNA substrate, 55% activity towards U1939 RNA substrate, reaction of EC 2.11.190); Streptococcus pneumoniae [Jiang 2018]
- N249A (35% residual activity towards U747 RNA substrate, 55% residual activity towards U1939 RNA substrate, reaction of EC 2.11.190); Streptococcus pneumoniae [Jiang 2018]
- Q162A (18% residual activity towards U747 RNA substrate, 160% activity towards U1939 RNA substrate, reaction of EC 2.11.190); Streptococcus pneumoniae [Jiang 2018]
- Q283A (8% residual activity towards U747 RNA substrate, 50% residual activity towards U1939 RNA substrate, reaction of EC 2.11.190); Streptococcus pneumoniae [Jiang 2018]
- R127A (8% residual activity towards U747 RNA substrate, 2% residual activity towards U1939 RNA substrate, reaction of EC 2.11.190); Streptococcus pneumoniae [Jiang 2018]

Crystal structure:
- crystal structures of apo-form RlmCD and its complex with SAH. A long linker in the central domain of RlmCD is the key factor in determining its substrate selectivity; Streptococcus pneumoniae [Jiang 2017]
- structure of RlmCD in complex with its cofactor and the RNA substrate containing U747 at 2.00 A or U1939 at 3.10 A. The side-chain rearrangement of F145 displays an unusual mechanism through which RlmCD can discriminate between U747- and U1939-containing RNA substrate by switching the intermolecular aromatic stacking between protein and RNA on/off; Streptococcus pneumoniae [Jiang 2018]

Cloning:
- expression of a intein-fusion protein with an N-terminal His-tag; Escherichia coli [Madsen 2003]
- gene yefA, phylogenetic analysis, functional complementation of Bacillus subtilis knockout strain BG12826 yefA::pMutin2 and DELTAyefA::Cm deletion mutant, and of Escherichia coli enzyme-deficient BW 25113 DELTAtrmA/DELTArlmC/DELTArlmD strain; Bacillus subtilis [Desmolaize 2011]

Names used:
- m5U methyltransferase; Escherichia coli, Pyrococcus abyssi [Auxilien 2011]
- PAB0760; Pyrococcus abyssi [Auxilien 2011]
- RlmC; Escherichia coli [Auxilien 2011]
- RlmCD; Bacillus subtilis, Streptococcus pneumoniae [Desmolaize 2011, Shoji 2015, Jiang 2017, Jiang 2018]
- RNA uridine methyltransferase B; Escherichia coli [Madsen 2003]
- RumB; Escherichia coli [Madsen 2003]
- RumB (formerly); Escherichia coli [Auxilien 2011]
- SP 1029; Streptococcus pneumoniae [Shoji 2015]
- SP_1029; Streptococcus pneumoniae [Jiang 2017, Jiang 2018]
- YbjF; Escherichia coli [Madsen 2003]
- YefA; Bacillus subtilis [Desmolaize 2011]

References:
[Madsen 2003] Madsen, C.T.; Mengel-Jorgensen, J.; Kirpekar, F.; Douthwaite, S. Identifying the methyltransferases for m(5)U747 and m(5)U1939 in 23S rRNA using MALDI mass spectrometry (2003), Nucleic Acids Res., 31, 4738-4746.
[Desmolaize 2011] Desmolaize, B.; Fabret, C.; Bregeon, D.; Rose, S.; Grosjean, H.; Douthwaite, S. A single methyltransferase YefA (RlmCD) catalyses both m5U747 and m5U1939 modifications in Bacillus subtilis 23S rRNA (2011), Nucleic Acids Res., 39, 9368-9375.
[Auxilien 2011] Auxilien, S.; Rasmussen, A.; Rose, S.; Brochier-Armanet, C.; Husson, C.; Fourmy, D.; Grosjean, H.; Douthwaite, S. Specificity shifts in the rRNA and tRNA nucleotide targets of archaeal and bacterial m5U methyltransferases (2011), RNA, 17, 45-53.
[Shoji 2015] Shoji, T.; Takaya, A.; Sato, Y.; Kimura, S.; Suzuki, T.; Yamamoto, T. RlmCD-mediated U747 methylation promotes efficient G748 methylation by methyltransferase RlmAII in 23S rRNA in Streptococcus pneumoniae; interplay between two rRNA methylations responsible for telithromycin susceptibility (2015), Nucleic Acids Res., 43, 8964-8972.
[Jiang 2017] Jiang, Y.; Li, F.; Wu, J.; Shi, Y.; Gong, Q. Structural insights into substrate selectivity of ribosomal RNA methyltransferase RlmCD (2017), PLoS ONE, 12, e0185226 .
[Jiang 2018] Jiang, Y.; Yu, H.; Li, F.; Cheng, L.; Zhu, L.; Shi, Y.; Gong, Q. Unveiling the structural features that determine the dual methyltransferase activities of Streptococcus pneumoniae RlmCD (2018), PLoS Pathog., 14, e1007379 .